Organism: Homo sapiens
Category: Metabolite Pathway / Drug Action

## Description
Alimemazine is an antihistamine agent used to prevent and relieve allergic conditions which cause pruritus and other allergic skin conditions, including urticaria. H1-antihistamines interfere with the agonist action of histamine at the H1 receptor and are administered to attenuate inflammatory process in order to treat conditions such as allergic rhinitis, allergic conjunctivitis, and urticaria. H1-antihistamines act on H1 receptors in T-cells to inhibit the immune response, in blood vessels to constrict dilated blood vessels, and in smooth muscles of lungs and intestines to relax those muscles. Allergies causes blood vessel dilation which causes swelling (edema) and fluid leakage. Clemastine inhibits the H1 histamine receptor on blood vessel endothelial cells. This normally activates the Gq signalling cascade which activates phospholipase C which catalyzes the production of Inositol 1,4,5-trisphosphate (IP3) and Diacylglycerol (DAG). Because of the inhibition, IP3 doesn't activate the release of calcium from the sarcoplasmic reticulum, and DAG doesn't activate the release of calcium into the cytosol of the endothelial cell. This causes a low concentration of calcium in the cytosol, and it, therefore, cannot bind to calmodulin. Calcium bound calmodulin is required for the activation of the calmodulin-binding domain of nitric oxide synthase. The inhibition of nitric oxide synthesis prevents the activation of myosin light chain phosphatase. This causes an accumulation of myosin light chain-phosphate which causes the muscle to contract and the blood vessel to constrict, decreasing the swelling and fluid leakage from the blood vessels caused by allergens.

## Proteins
Protein kinase C alpha type (PRKCA, P17252); Histamine H1 receptor (HRH1, P35367); Nitric oxide synthase, endothelial (NOS3, P29474); Voltage-dependent P/Q-type calcium channel subunit alpha-1A (CACNA1A, O00555); Voltage-dependent L-type calcium channel subunit beta-1 (CACNB1, Q02641); Voltage-dependent calcium channel subunit alpha-2/delta-2 (CACNA2D2, Q9NY47); Inositol 1,4,5-trisphosphate receptor type 1 (ITPR1, Q14643); Myosin light chain 3 (MYL3, P08590); Calmodulin-1 (CALM1, P0DP23); Myosin light chain kinase, smooth muscle (MYLK, Q15746); Phospholipase; Calmodulin

## Genes in the diagram
GNAQ, PLCB1, PPP1CB

## Compounds and other labels in the diagram
Activation; Alimemazine; Calcium; Citrulline; diacylglycerol; FAD; Flavin Mononucleotide; Histamine; Hydrogen Ion; Inhibition; Inositol 1,4,5-trisphosphate; L-Arginine; Magnesium; Manganese; NADP; NADPH; Nitric oxide; Oxygen; Phosphatidylinositol 4,5-bisphosphate; Protein; Tetrahydrobiopterin; Water

## References
PMID 22035879, PMID 7913608, PMID 2174351, PMID 11752352, PMID 2890562, PMID 6701456, PMID 6387510, PMID 1678430, PMID 6449094, PMID 29126136, PMID 6385987, PMID 7925473, PMID 12508121, PMID 3417683, PMID 3357795, PMID 2789520, PMID 11118617

Pathway: Alimemazine H1-Antihistamine Blood Vessel Constriction Action Pathway (SMP0174997, PW176684)